Caption: Schematic of honokiol-mesoporous silica nanoparticles with inhibiting proliferation and migration of VSMCs, preventing and treating restenosis after vascular injury and simultaneously inhibiting TGF-β pathway.
Paper: Honokiol-mesoporous Silica Nanoparticles Inhibit Vascular Restenosis via the Suppression of TGF-β Signaling Pathway. Xiao Wei, et al. Int J Nanomedicine. 2020;15:5239-5252. PMC7399453, F1
Pathway figure: Honokiol-mesoporous silica nanoparticles with inhibiting proliferation and migration of VSMCs, preventing and treating restenosis after vascular injury and simultaneously inhibiting TGFB pathway
